Organism: Methanococcus vannielii

Sub-pathway: methyl-coenzyme M from 5,10-methylene-5,6,7,8-tetrahydromethanopterin
Step 2 of 2: Tetrahydromethanopterin S-methyltransferase subunit E, gene mtrE, UniProt Q50830, EC 7.2.1.4
  5-methyl-5,6,7,8-tetrahydromethanopterin + coenzyme M + 2 Na(+)(in) = 5,6,7,8-tetrahydromethanopterin + methyl-coenzyme M + 2 Na(+)(out) [RHEA:53492]
  Location: Cell membrane; Multi-pass membrane protein
  Function: Part of a complex that catalyzes the formation of methyl-coenzyme M and tetrahydromethanopterin from coenzyme M and methyl-tetrahydromethanopterin. This is an energy-conserving, sodium-ion translocating step.

Pathway: methanogenesis from CO(2) (one-carbon metabolism) in Methanococcus vannielii.
